Organism: Mycobacterium tuberculosis (strain ATCC 25618 / H37Rv)

Member: 3'-phosphoadenosine 5'-phosphate phosphatase, gene cysQ (Rv2131c), UniProt P9WKJ1, EC 3.1.3.7, 3.1.3.11, 3.1.3.25
  adenosine 3',5'-bisphosphate + H2O = AMP + phosphate [RHEA:10040] PMID:18454554
  beta-D-fructose 1,6-bisphosphate + H2O = beta-D-fructose 6-phosphate + phosphate [RHEA:11064] PMID:16325768, PMID:18454554
  a myo-inositol phosphate + H2O = myo-inositol + phosphate [RHEA:24056] PMID:16325768, PMID:18454554
  Cofactors: Mg(2+), Mn(2+)
  Regulation: PAP phosphatase and IMPase activities are inhibited by Li(+). To a lesser extent, PAP hydrolysis is also inhibited by Na(+) and K(+), with IC50 values of 150 and 250 mM, respectively, so much higher than IC50 with Li(+) (0.5 mM). Exhibits about 50% residual IMPase activity at 5 mM Li(+) and about 10% at 30 mM Li(+). Na(+) and K(+) have no significant effect on IMPase activity between 0 and 200 mM.
  Evidence for the pathway: experimental (PMID:18454554)

Pathway: sulfate assimilation (sulfur metabolism) in Mycobacterium tuberculosis (strain ATCC 25618 / H37Rv).
